Type: protein
Organism: Homo sapiens

Curated causal relations that act on it:
1. SEMA3B (Semaphorin-3B) up-regulates the activity of [this protein] by binding.
  Evidence (PMID 25335892; Homo sapiens, endothelial cell, U-87MG cell): Further examination of the composition of the functional Sema3B receptor revealed that, unlike Sema3A, which signals exclusively using the NP1 receptor, Sema3B utilizes both NP1 and NP2 for signal transduction.
2. SEMA3C (Semaphorin-3C) up-regulates [this protein] by binding.
  Evidence (PMID 16816121; Homo sapiens, neuron): Our experiments establish that small peptides containing the consensus decd sequence of sperm fertilinbeta bind specifically to an alpha6beta1 integrin receptor on the egg membrane. We conclude that fertilinbeta binds directly to the alpha6beta1 integrin on the egg surface and this partnership mediates sperm-egg fusion.
3. SEMA3F (Semaphorin-3F) up-regulates [this protein] by binding.
  Evidence (PMID 16816121; Homo sapiens): In the nervous system, neuropilins mediate axon retraction and guidance by binding class iii semaphorins. We found that sema3f could compete with metabolically labeled vegf-c for the binding to np1-ig and np2-ig fusion proteins.
4. VEGFC (Vascular endothelial growth factor C) up-regulates [this protein] by binding.
  Evidence (PMID 16816121; Homo sapiens, neuron): The functional importance of the interaction of np2 with the lymphangiogenic growth factors was demonstrated by cointernalization of np2 along with vegfr-3 in endocytic vesicles of lymphatic endothelial cells upon stimulation with vegf-c or vegf-d.

Regulated entity: NRP2
Identifier: O60462
Protein name: Neuropilin-2